A compound

[Properties]
- Formula: C14H15ClN2
- Exact mass: 246.0924
- Mol weight: 246.7353

Name of this compound: N-[(4-Chlorophenyl)methyl]-N-ethyl-2-pyridinamine
KEGG compound C14938

[Cross-references]
- PubChem: 17395936
- ChEBI: 79463
- NIKKAJI: J2.790.741E
